Protein: MUC1 (mucin 1, cell surface associated)
Organism: Homo sapiens
Source: PhosphoSitePlus regulatory sites
Protein type: Actin-binding; Cell adhesion; Membrane protein, integral; Motility/polarity/chemotaxis; Nuclear receptor co-regulator; Tumor suppressor
UniProt: P15941

Modified sites with a known effect (6):
- Y1203 phosphorylation: IFPARDTyHPMSEYP | function: activity, induced; molecular association, regulation; intracellular localization | process: cell motility, altered | protein binding: AP2M1 (induced); AP1G1 (induced); PIK3R1 (induced) | note: nuclear localization;  Phosphorylation enhanced invasion in vitro, through Matrigel. ; Y1203 phosphorylation is necessary for binding of PI3KR1 and phosphorylation of AKt S473. | PMID 15471854; 16507569; 17545600; 17586693
- Y1218 phosphorylation: TYHTHGRyVPPSSTD | function: intracellular localization | process: cell motility, altered | note: nuclear localization;  Phosphorylation enhanced invasion in vitro, through Matrigel. | PMID 17545600
- T1224 phosphorylation: RYVPPSStDRSPYEK | function: molecular association, regulation; intracellular localization | process: cell growth, induced; transcription, induced; cell growth, altered | note: induces nuclear translocation of the p-SMAD3/MUC1-CT/act-?-catenin complex | PMID 11877440; 32341751
- S1227 phosphorylation: PPSSTDRsPYEKVSA | function: molecular association, regulation | protein binding: CTNNB1 (disrupted) | PMID 9819408
- Y1229 phosphorylation: SSTDRSPyEKVSAGN | function: molecular association, regulation; intracellular localization | process: cell growth, induced; transcription, induced | protein binding: GSK3B (disrupted); CTNNB1 (induced) | note: induces nuclear translocation of the p-SMAD3/MUC1-CT/act-?-catenin complex | PMID 11152665; 32341751
- Y1243 phosphorylation: NGGSSLSyTNPAVAA | function: molecular association, regulation; intracellular localization; receptor internalization, altered | protein binding: GRB2 (induced); Abl (induced) | note: MUC1 blocks binding of Abl to 14-3-3 proteins,  Abl phosphorylates MUC1 on Y1243; Y1203 and Y1243 are both required for efficient mucin 1 endocytosis | PMID 15471854; 16888623
